Pathway figure: Canonical activation of the NLRP3 inflammasome
Paper: Mitochondrial Regulation of the NLRP3 Inflammasome in Diabetic Kidney Disease: From Mechanisms to Therapeutic Strategies. Xiangyu Chen, et al. Int J Mol Sci. 2026 Jun;27(11). PMC13257361, F1
Text mining of the figure suggests these Homo sapiens genes: NLRP3, PTMS, CASR, MAVS, GSDMD

Caption: Canonical activation of the NLRP3 inflammasome. Canonical NLRP3 inflammasome activation involves two steps. Step 1 (Priming): TLR, IL-1R, or TNFR signaling via the NF-κB pathway drives the transcription of NLRP3 and pro-IL-1β/18. Concurrently, specific post-translational modifications (PTMs) regulate NLRP3 stability and protein interactions, while promoting its targeted recruitment to subcellular membrane compartments, including the TGN and mitochondria. Step 2 (activation): PAMPs or DAMPs trigger cellular stress signals (e.g., ionic imbalance, lysosomal rupture, mitochondrial dysfunction, and endoplasmic reticulum stress) to promote NLRP3 assembly with ASC and pro-caspase-1. Active caspase-1 then cleaves pro-IL-1β/18 and GSDMD, leading to cytokine release and pyroptosis. Created with Figdraw
